Scg3 (MGI:MGI:103032)
Organism: Mus musculus
Type: Gene Ontology causal activity model

Annotated activities:
- Scg3 acts causally upstream of or within protein localization to secretory granule (input Pomc) [direct assay: PMID 16219686]
- Scg3 has protein binding; input Chga [physical interaction: PMID 16219686]
- Scg3 has protein binding; input Pomc [physical interaction: PMID 16219686]
- Scg3 has protein binding; input Cpe [physical interaction: PMID 16219686]
Other statements:
- Scg3 (located in secretory granule membrane) [direct assay: PMID 16219686]